waaZ, lipopolysaccharide KdoIII transferase; lipopolysaccharide core biosynthesis protein (Escherichia coli K-12)

Lipid-related gene in the LIPID MAPS Proteome Database (LMP007744). Gene ID 948146. UniProt P27241.

Synonyms: ECK3614; JW3599; rfaZ
Summary: The lipopolysaccharide of Escherichia coli K-12 consists of two major components: the hydrophobic lipid A moiety inserted into the outer membrane and the phosphorylated core oligosaccharide . [More information is available at EcoCyc: EG11426].
GO process: lipopolysaccharide core region biosynthetic process (IMP)